Urate degradation in Phaseolus vulgaris (Kidney bean) (French bean)

Class: Purine metabolism

Sub-pathway: (S)-allantoin from urate
Step 1 of 3: Uricase-2, gene URIII, UniProt P53763, EC 1.7.3.3
  urate + O2 + H2O = 5-hydroxyisourate + H2O2 [RHEA:21368]
  Location: Peroxisome
  Function: Catalyzes the oxidation of uric acid to 5-hydroxyisourate, which is further processed to form (S)-allantoin.
